KHDRBS1 (KH RNA binding domain containing, signal transduction associated 1)
Homo sapiens, CollecTRI2

Regulator class: candidate transcription cofactor
Content: signed links from curated resources and from text mining of abstracts (ExTRI2); counts in brackets are statements of an increase or a decrease

Activated targets (44):
- ACTB (actin beta): ExTRI2; PMID 23382180
- ADAMTS5 (ADAM metallopeptidase with thrombospondin type 1 motif 5): ExTRI2; PMID 26350037
- ALDH1A3 (aldehyde dehydrogenase 1 family member A3): ExTRI2; PMID 27845622
- BAX (BCL2 associated X, apoptosis regulator): ExTRI2; PMID 31485651
- BCL2 (BCL2 apoptosis regulator): ExTRI2; PMID 31485651
- BCL2L1 (BCL2 like 1): ExTRI2 (7 up, 4 down); PMID 32010626, 35474350, 36775415, 20610388, 24514149, 17371836, 27107742, 22732506 and 5 more
- CASP3 (caspase 3): ExTRI2 (3 up, 1 down); PMID 34774660, 27107742, 26350037, 27473117
- CAT (catalase): ExTRI2; PMID 32641951
- CD44 (CD44 molecule (IN blood group)): ExTRI2 (2 up, 0 down); PMID 20610388, 23995791, 12478298, 19762470, 19912651, 20110258, 16354706
- CDK2 (cyclin dependent kinase 2): ExTRI2; PMID 27107742
- CRTC2 (CREB regulated transcription coactivator 2): ExTRI2 (2 up, 0 down); PMID 34099657
- CYP19A1 (cytochrome P450 family 19 subfamily A member 1): ExTRI2; PMID 32375121
- EPHA3 (EPH receptor A3): ExTRI2 (3 up, 0 down); PMID 31433759
- FOXO3 (forkhead box O3): ExTRI2; PMID 27222230
- GCLC (glutamate-cysteine ligase catalytic subunit): ExTRI2; PMID 33065254
- GCLM (glutamate-cysteine ligase modifier subunit): ExTRI2; PMID 33065254
- GSK3B (glycogen synthase kinase 3 beta): ExTRI2; PMID 27222230
- GSR (glutathione-disulfide reductase): ExTRI2; PMID 32641951
- HMOX1 (heme oxygenase 1): ExTRI2; PMID 33065254
- IGF2 (insulin like growth factor 2): TRRUST; PMID 12849008
- IL1B (interleukin 1 beta): ExTRI2 (2 up, 0 down); PMID 37244119, 31639388
- IL2RA (interleukin 2 receptor subunit alpha): ExTRI2 (3 up, 0 down); PMID 23715268
- IL6 (interleukin 6): ExTRI2 (3 up, 0 down); PMID 37244119, 26350037, 31639388
- IRS1 (insulin receptor substrate 1): ExTRI2; PMID 27415018
- LEP (leptin): TRRUST; PMID 21672929
- LEPR (leptin receptor): ExTRI2; PMID 21035519
- LGR6 (leucine rich repeat containing G protein-coupled receptor 6): ExTRI2; PMID 20881015
- METTL3 (methyltransferase 3, N6-adenosine-methyltransferase complex catalytic subunit): ExTRI2 (4 up, 0 down); PMID 35304258, 35933245
- MMP13 (matrix metallopeptidase 13): ExTRI2; PMID 26350037
- NFE2L2 (NFE2 like bZIP transcription factor 2): ExTRI2 (13 up, 0 down); PMID 32766240, 38057817, 36308866, 36949340, 33632062, 34187951, 37003700, 37033627 and 6 more
- NOS2 (nitric oxide synthase 2): ExTRI2; PMID 26350037
- NQO1 (NAD(P)H quinone dehydrogenase 1): ExTRI2; PMID 33065254
- PARP1 (poly(ADP-ribose) polymerase 1): ExTRI2; PMID 27473117
- PKM (pyruvate kinase M1/2): ExTRI2 (4 up, 1 down); PMID 32395503, 33537092
- REL (REL proto-oncogene, NF-kB subunit): ExTRI2; PMID 27374795
- RELA (RELA proto-oncogene, NF-kB subunit): ExTRI2; PMID 27374795
- RIPK1 (receptor interacting serine/threonine kinase 1): ExTRI2; PMID 36907090
- RIPK3 (receptor interacting serine/threonine kinase 3): ExTRI2; PMID 36907090
- RTN4 (reticulon 4): ExTRI2 (2 up, 0 down); PMID 37244119
- SLC7A11 (solute carrier family 7 member 11): ExTRI2; PMID 36308866
- SPO11 (SPO11 initiator of meiotic double strand breaks): ExTRI2; PMID 32303676
- TNC (tenascin C): ExTRI2; PMID 18617690
- TNF (tumor necrosis factor): ExTRI2 (2 up, 0 down); PMID 37244119, 31639388
- TP53 (tumor protein p53): ExTRI2 (5 up, 0 down); PMID 27365047, 26667491

Repressed targets (28):
- DCTN6 (dynactin subunit 6): ExTRI2 (0 up, 3 down); PMID 26438629, 20662004, 23443784
- MTOR (mechanistic target of rapamycin kinase): ExTRI2 (2 up, 2 down); PMID 30767021, 22424772, 25605807, 36621906, 23700540
- COL11A2 (collagen type XI alpha 2 chain): ExTRI2; PMID 27107742
- FOXO4 (forkhead box O4): ExTRI2; PMID 26438629
- RPS6KB1 (ribosomal protein S6 kinase B1): ExTRI2; PMID 25776557
- CDKN1B (cyclin dependent kinase inhibitor 1B): ExTRI2 (0 up, 3 down); PMID 27222230, 26438629, 20662004
- SMN1 (survival of motor neuron 1, telomeric): ExTRI2 (0 up, 2 down); PMID 31777926, 22763238, 20186123
- ECE1 (endothelin converting enzyme 1): ExTRI2; PMID 19752322
- BECN1 (beclin 1): ExTRI2; PMID 28077277
- AKT1 (AKT serine/threonine kinase 1): ExTRI2 (2 up, 1 down); PMID 16011831, 24316008
- MAPK8 (mitogen-activated protein kinase 8): ExTRI2; PMID 27374795
- CYLD (CYLD lysine 63 deubiquitinase): ExTRI2; PMID 34774660
- SMN2 (survival of motor neuron 2, centromeric): ExTRI2 (0 up, 4 down); PMID 20186123, 36560896, 26438828, 20890126
- SCD (stearoyl-CoA desaturase): ExTRI2; PMID 37208334
- CCND1 (cyclin D1): ExTRI2 (2 up, 7 down); PMID 9013542, 16568089, 31072811, 20028857, 35326688, 27236696, 23443784
- MAPT (microtubule associated protein tau): ExTRI2; PMID 38057817
- GRM7 (glutamate metabotropic receptor 7): ExTRI2; PMID 26438828, 22763238
- CDKN1A (cyclin dependent kinase inhibitor 1A): ExTRI2 (0 up, 5 down); PMID 27222230, 26438629, 27107742, 20662004, 30235892
- TGFB1 (transforming growth factor beta 1): ExTRI2; PMID 35104139
- NR4A2 (nuclear receptor subfamily 4 group A member 2): ExTRI2; PMID 36410408
- SGCE (sarcoglycan epsilon): ExTRI2; PMID 18936165, 21355037
- GATA6 (GATA binding protein 6): ExTRI2; PMID 28617435
- KEAP1 (kelch like ECH associated protein 1): ExTRI2; PMID 36949340, 38057817
- CASP9 (caspase 9): ExTRI2 (1 up, 1 down); PMID 27107742, 27473117
- NLRP3 (NLR family pyrin domain containing 3): ExTRI2 (1 up, 1 down); PMID 30842369, 33641628
- MAPK1 (mitogen-activated protein kinase 1): ExTRI2; PMID 27374795
- ANXA3 (annexin A3): ExTRI2 (0 up, 3 down); PMID 28077277, 28027414, 28076378, 35073518
- BGLAP (bone gamma-carboxyglutamate protein): ExTRI2; PMID 16362077

Targets with no sign in the literature, given a positive sign by the database's default rules (36):
- AR (androgen receptor): ExTRI2, TRRUST; PMID 18273831, 26310125
- BCLAF1 (BCL2 associated transcription factor 1): ExTRI2; PMID 32010626
- BRCA1 (BRCA1 DNA repair associated): ExTRI2; PMID 32010626, 31450747
- CASP8 (caspase 8): ExTRI2; PMID 32010626
- CHEK2 (checkpoint kinase 2): ExTRI2; PMID 32010626
- EEF1A1 (eukaryotic translation elongation factor 1 alpha 1): ExTRI2; PMID 18711726
- FLT1 (fms related receptor tyrosine kinase 1): ExTRI2; PMID 33068876
- FMR1-AS1 (FMR1 antisense RNA 1): ExTRI2; PMID 36598648
- FSHR (follicle stimulating hormone receptor): ExTRI2; PMID 36112470, 20881015
- HNRNPA2B1 (heterogeneous nuclear ribonucleoprotein A2/B1): ExTRI2; PMID 12490714
- IL1RAP (interleukin 1 receptor accessory protein): ExTRI2; PMID 31805436
- KHDRBS2 (KH RNA binding domain containing, signal transduction associated 2): ExTRI2; PMID 15471878
- KHDRBS3 (KH RNA binding domain containing, signal transduction associated 3): ExTRI2; PMID 15471878
- KLK3 (kallikrein related peptidase 3): ExTRI2; PMID 18273831
- LHCGR (luteinizing hormone/choriogonadotropin receptor): ExTRI2; PMID 20881015
- LRRC7 (leucine rich repeat containing 7): ExTRI2; PMID 30589479
- MDM2 (MDM2 proto-oncogene): ExTRI2; PMID 31450747
- MYC (MYC proto-oncogene, bHLH transcription factor): ExTRI2; PMID 9622121
- MYOD1 (myogenic differentiation 1): ExTRI2; PMID 17011493
- NRXN1 (neurexin 1): ExTRI2; PMID 22196734, 32932600, 27994030
- NRXN3 (neurexin 3): ExTRI2; PMID 23637638, 27994030
- NUTF2 (nuclear transport factor 2): ExTRI2; PMID 8918934
- POTEF (POTE ankyrin domain family member F): ExTRI2; PMID 12490714
- PPARA (peroxisome proliferator activated receptor alpha): ExTRI2; PMID 18374665
- PRNP (prion protein (Kanno blood group)): ExTRI2; PMID 9222382
- RBBP8 (RB binding protein 8, endonuclease): ExTRI2; PMID 32010626
- RBMXP1 (RBMX pseudogene 1): ExTRI2; PMID 10332027
- RBMY2DP (RNA binding motif protein Y-linked family 2 member D, pseudogene): ExTRI2; PMID 10332027
- SOX8 (SRY-box transcription factor 8): ExTRI2; PMID 35412350
- SRC (SRC proto-oncogene, non-receptor tyrosine kinase): ExTRI2; PMID 21189691
- SRSF1 (serine and arginine rich splicing factor 1): ExTRI2; PMID 20876280
- TCF7 (transcription factor 7): ExTRI2; PMID 22000517
- TJP1 (tight junction protein 1): ExTRI2; PMID 19912651
- UBE2C (ubiquitin conjugating enzyme E2 C): ExTRI2; PMID 26310125
- VEGFA (vascular endothelial growth factor A): ExTRI2; PMID 31450747
- VIM (vimentin): ExTRI2; PMID 36082807
